MNXR193691: reaction in the MetaNetX namespace

Reaction: PMF (MNXM01) [side 1] + alpha-L-Fuc-(1->2)-beta-D-Gal-(1->3)-beta-D-GalNAc-(1->4)-alpha-D-Gal-(1->3)-alpha-D-GalNAc-PP-Und (MNXM1132746) [side 2] = PMF (MNXM01) [side 2] + alpha-L-Fuc-(1->2)-beta-D-Gal-(1->3)-beta-D-GalNAc-(1->4)-alpha-D-Gal-(1->3)-alpha-D-GalNAc-PP-Und (MNXM1132746) [side 1]
Mass and charge balanced. Transport between compartments.
Compounds:
- PMF (MNXM01; mnx:PMF), H, charge 1, SMILES [H+]
- alpha-L-Fuc-(1->2)-beta-D-Gal-(1->3)-beta-D-GalNAc-(1->4)-alpha-D-Gal-(1->3)-alpha-D-GalNAc-PP-Und (MNXM1132746; metacycM:CPD-24112), C89H146N2O31P2, charge -2, SMILES CC(=O)N[C@H]1[C@@H](OP(=O)([O-])OP(=O)([O-])OC/C=C(/C)CC/C=C(/C)CC/C=C(/C)CC/C=C(/C)CC/C=C(/C)CC/C=C(/C)CC/C=C(/C)CC/C=C(/C)CC/C=C(\C)CC/C=C(\C)CCC=C(C)C)O[C@H](CO)[C@H](O)[C@@H]1O[C@H]1O[C@H](CO)[C@H](O[C@@H]2O[C@H](CO)[C@H](O)[C@H](O[C@@H]3O[C@H](CO)[C@H](O)[C@H](O)[C@H]3O[C@@H]3O[C@@H](C)[C@@H](O)[C@@H](O)[C@@H]3O)[C@H]2NC(C)=O)[C@H](O)[C@H]1O
EC numbers: 7.5.99.a

The same reaction in each source database:
- MetaCyc RXN-22140: alpha-L-Fuc-(1->2)-beta-D-Gal-(1->3)-beta-D-GalNAc-(1->4)-alpha-D-Gal-(1->3)-alpha-D-GalNAc-PP-Und [inside] + H+ [outside] => alpha-L-Fuc-(1->2)-beta-D-Gal-(1->3)-beta-D-GalNAc-(1->4)-alpha-D-Gal-(1->3)-alpha-D-GalNAc-PP-Und [outside] + H+ [inside]
